L-arginine biosynthesis in Moorella thermoacetica (strain ATCC 39073 / JCM 9320)

Class: Amino-acid biosynthesis

Regulator: Arginine repressor, gene argR (Moth_1508), UniProt Q2RIC2
  Location: Cytoplasm
  Function: Regulates arginine biosynthesis genes.

Sub-pathway: L-arginine from L-ornithine and carbamoyl phosphate
Step 2 of 3: Argininosuccinate synthase, gene argG (Moth_2285), UniProt Q2RG67, EC 6.3.4.5
  L-citrulline + L-aspartate + ATP = 2-(N(omega)-L-arginino)succinate + AMP + diphosphate + H(+) [RHEA:10932]
  Location: Cytoplasm
  Evidence for the pathway: by sequence model
Step 3 of 3: Argininosuccinate lyase, gene argH (Moth_2284), UniProt Q2RG68, EC 4.3.2.1
  2-(N(omega)-L-arginino)succinate = fumarate + L-arginine [RHEA:24020]
  Location: Cytoplasm
  Evidence for the pathway: by sequence model

Sub-pathway: N(2)-acetyl-L-ornithine from L-glutamate
Step 2 of 4: Acetylglutamate kinase, gene argB (Moth_2288), UniProt Q2RG64, EC 2.7.2.8
  N-acetyl-L-glutamate + ATP = N-acetyl-L-glutamyl 5-phosphate + ADP [RHEA:14629]
  Location: Cytoplasm
  Evidence for the pathway: by sequence model
Step 3 of 4: N-acetyl-gamma-glutamyl-phosphate reductase, gene argC (Moth_2290), UniProt Q2RG62, EC 1.2.1.38
  N-acetyl-L-glutamate 5-semialdehyde + phosphate + NADP(+) = N-acetyl-L-glutamyl 5-phosphate + NADPH + H(+) [RHEA:21588]
  Location: Cytoplasm
  Function: Catalyzes the NADPH-dependent reduction of N-acetyl-5-glutamyl phosphate to yield N-acetyl-L-glutamate 5-semialdehyde.
  Evidence for the pathway: by sequence model
